Pathway figure: Formation and modification of the pyridine heterocycle in PLP biosynthesis
Paper: SNZ3 Encodes a PLP Synthase Involved in Thiamine Synthesis in Saccharomyces cerevisiae. Michael D. Paxhia, et al. G3 (Bethesda). 2019 Feb;9(2):335-344. PMC6385983, Figure 1

Caption: Formation and modification of the pyridine heterocycle in PLP biosynthesis. Two biosynthetic strategies for the formation of the pyridine heterocycle of PLP are depicted. The final two steps of the DXP-dependent pathway for PLP biosynthesis are shown in black arrows, and the DXP-independent pathway is shown with gray. Enzymatic steps involved in salvage of B6 vitamers are depicted with hashed arrows. Proteins catalyzing each step are noted by the relevant arrows, using E. coli (black/hatched) or S. cerevisiae (gray) nomenclature. Abbreviations: DXP – deoxyxyulose-5-phosphate; PL – pyridoxal; PM – pyridoxamine; PN – pyridoxine; PLP – pyridoxal-5′-phosphate.
